# NagR regulon

Organism: Oenococcus oeni PSU-1
Source: RegPrecise 3
Regulator type: Transcription factor
Size: 5 genes in 3 operons
Method: comparative genomics reconstruction; positions are relative to the first gene's start codon

Regulated operons:
Operon nagB
  Site: CAAAAAAACTATACCAATTT at -84 (score 4.2)
  nagB (OEOE_0644): Glucosamine-6-phosphate deaminase (EC 3.5.99.6)
Operon glmS-pgi
  Site: TTAATGGCCTATACCAATGT at -113 (score 5)
  glmS (OEOE_0635): Glucosamine--fructose-6-phosphate aminotransferase [isomerizing] (EC 2.6.1.16)
  pgi (OEOE_0636): Glucose-6-phosphate isomerase (EC 5.3.1.9)
Operon nagA-nagR
  Site: TAATTGGGCTATACCAAACC at -32 (score 4.4)
  nagA (OEOE_1728): N-acetylglucosamine-6-phosphate deacetylase (EC 3.5.1.25)
  nagR (OEOE_1727): Transcriptional regulator of N-Acetylglucosamine utilization, GntR family

Biological process: N-acetylglucosamine utilization
Effector: N-acetylglucosamine-6-phosphate
Regulator family: GntR/Others
Regulator locus tag: OEOE_1727
Regulog: NagR - Lactobacillaceae
